bupropion (Homo sapiens): relations recorded in Comparative Toxicogenomics Database

bupropion is used to produce Hydroxybupropion [PMID 3107223, 3931955, 6406469, 9378846, 11454731, 15081921].